Reaction: 20beta-dihydrocorticosterone (MNXM165522) + NADP(+) (MNXM5) = H(+) (MNXM1) + corticosterone (MNXM730568) + NADPH (MNXM738702)
Mass and charge balanced.
Compounds:
- 20beta-dihydrocorticosterone (MNXM165522; chebi:189050), C21H32O4, charge 0, SMILES C[C@]12C[C@H](O)[C@H]3[C@@H](CCC4=CC(=O)CC[C@@]43C)[C@@H]1CC[C@@H]2[C@H](O)CO
- NADP(+) (MNXM5; chebi:58349), C21H25N7O17P3, charge -3, SMILES NC(=O)C1=CC=C[N+]([C@@H]2O[C@H](COP(=O)([O-])OP(=O)([O-])OC[C@H]3O[C@@H](N4C=NC5=C4N=CN=C5N)[C@H](OP(=O)([O-])[O-])[C@@H]3O)[C@@H](O)[C@H]2O)=C1
- H(+) (MNXM1; mnx:PROTON), H, charge 1, SMILES [H+]
- corticosterone (MNXM730568; chebi:16827), C21H30O4, charge 0, SMILES C[C@]12C[C@H](O)[C@H]3[C@@H](CCC4=CC(=O)CC[C@@]43C)[C@@H]1CC[C@@H]2C(=O)CO
- NADPH (MNXM738702; chebi:57783), C21H26N7O17P3, charge -4, SMILES NC(=O)C1=CN([C@@H]2O[C@H](COP(=O)([O-])OP(=O)([O-])OC[C@H]3O[C@@H](N4C=NC5=C4N=CN=C5N)[C@H](OP(=O)([O-])[O-])[C@@H]3O)[C@@H](O)[C@H]2O)C=CC1

The same reaction in each source database:
- Rhea: corticosterone + NADPH + H(+) = 20beta-dihydrocorticosterone + NADP(+)
- SABIO-RK: H+ + NADPH + Corticosterone = NADP+ + 11beta,20alpha,21-Trihydroxy-4-pregnene-3-one

Names: 20alpha-hydroxysteroid dehydrogenase
EC numbers: 1.1.1.149 (20alpha-hydroxysteroid dehydrogenase)
Source identifiers: Rhea 70219, SABIO-RK 10629
MetaNetX MNXR129895
